Reaction: S-adenosyl-L-methionine:Nalpha,Nalpha-dimethyl-L-histidine Nalpha-methyltransferase
KEGG reaction R04436

[Equation]
S-Adenosyl-L-methionine + N,N-Dimethylhistidine <=> S-Adenosyl-L-homocysteine + Hercynine

[Compounds]
S-Adenosyl-L-methionine (C00019, C15H22N6O5S)
S-Adenosyl-L-homocysteine (C00021, C14H20N6O5S)
N,N-Dimethylhistidine (C04259, C8H13N3O2)
Hercynine (C05575, C9H16N3O2)

[Substrate-product pairs]
S-Adenosyl-L-methionine / S-Adenosyl-L-homocysteine (RC00003)
N,N-Dimethylhistidine / Hercynine (RC01155)

[Enzymes]
L-histidine Nalpha-methyltransferase (EC 2.1.1.44)

[Comment]
the last step of three-step reaction (see R01169, R10523+R10524+R04436)

[Cross-references]
RHEA: 11107
